MNXR193022: reaction in the MetaNetX namespace

Reaction: S-adenosyl-L-homocysteine + H(+) + L-BMAA = S-adenosyl-L-methionine + (S)-2,3-diaminopropanoate
Mass and charge balanced.
Compounds:
- S-adenosyl-L-homocysteine (MNXM1102167; chebi:57856), C14H20N6O5S, charge 0, SMILES NC1=NC=NC2=C1N=CN2[C@@H]1O[C@H](CSCC[C@H]([NH3+])C(=O)[O-])[C@@H](O)[C@H]1O
- H(+) (MNXM1; mnx:PROTON), H, charge 1, SMILES [H+]
- L-BMAA (MNXM36628; chebi:73169), C4H10N2O2, charge 0, SMILES CNC[C@H](N)C(=O)O
- S-adenosyl-L-methionine (MNXM1363767; chebi:59789), C15H23N6O5S, charge 1, SMILES C[S+](CC[C@H]([NH3+])C(=O)[O-])C[C@H]1O[C@@H](N2C=NC3=C2N=CN=C3N)[C@H](O)[C@@H]1O
- (S)-2,3-diaminopropanoate (MNXM741396; chebi:57721), C3H8N2O2, charge 0, SMILES N[C@@H](C[NH3+])C(=O)[O-]
EC numbers: 2.1.1

The same reaction in each source database:
- MetaCyc RXN-21300: S-adenosyl-L-methionine + L-2,3-diaminopropanoate => S-adenosyl-L-homocysteine + 3-(methylamino)-L-alanine + 2 H+
